Pathway: Myoblast: Calcium-mediated fusion
Organism: Homo sapiens
SIGNOR pathway: SIGNOR-MyocCA

Myoblast fusion is strictly dependent on calcium signaling. The intracellular increase of calcium leads to the activation of the Ser/Thr phosphatase calcineurin which dephosphorylates NFATc2, enabling its nuclear import. In the nucleus, NFATc2 promotes myoblast fusion by regulating IL4 and myoferlin production.

Causal relations, from stimulus to outcome:
1. calcium(2+) (small molecule) up-regulates the activity of Calcineurin (complex) by chemical activation.
  Evidence (PMID 21880741; Homo sapiens): Except for nfat5, nfatc1c4 are activated upon a rise in intracellular ca2+, which stimulates the serine/threonine phosphatase activity of calcineurin the ca2+-calcineurin signal is the most important signal for regulating nfat activation, but the signal that leads to ca2+ influx during neural tube differentiation is still unclear.
2. calcium(2+) (small molecule) up-regulates Calcineurin (complex) by chemical activation.
  Evidence (PMID 22944199; Homo sapiens): Non-canonical Wnt/Ca2+ pathway has also been implicated in multiple functions including cell adhesion and cell movements during gastrulation. In this signaling cascade, binding of Wnt to the Fzd receptor leads to the release of intracellular Ca2+, a process which is mediated through heterotrimeric G proteins, PLC (phospholipase C) and CamKII (calcium-calmodulin-dependent kinae II) as well as PKC (protein kinase C). The increased intracellular Ca2+ concentration also activates the calcineurin phosphatase, leading to activation of the transcription factor NFAT (nuclear factor of activated T cell).
3. Calcineurin (complex: PPP3R1, PPP3CA) up-regulates the activity of NFATC2 by dephosphorylation at Ser276 (PQRSRSPsPQPSSHV), Ser177 (ASSGSSAsFISDTFS), Ser168 (YREPLCLsPASSGSS), Ser213 (QNIPAHYsPRTSPIM), Ser326 (PPKMWKTsPDPSPVS), Ser221 (PRTSPIMsPRTSLAE), Ser217 (AHYSPRTsPIMSPRT), Ser280 (RSPSPQPsSHVAPQD), Ser172 (LCLSPASsGSSASFI), Ser175 (SPASSGSsASFISDT), Ser180 (GSSASFIsDTFSPYT), Ser174 (LSPASSGsSASFISD), Ser274 (ASPQRSRsPSPQPSS), Ser171 (PLCLSPAsSGSSASF), Ser268 (VALPPGAsPQRSRSP).
  Evidence (PMID 11030334; Homo sapiens, HeLa cell): NFAT1 is phosphorylated on fourteen conserved phosphoserine residues in its regulatory domain, thirteen of which are dephosphorylated upon stimulation. Dephosphorylation of all thirteen residues is required to mask a nuclear export signal (NES), cause full exposure of a nuclear localization signal (NLS), and promote transcriptional activity
  Evidence (PMID 21880741; Homo sapiens): Calcineurin directly dephosphorylates nfat resulting in the nuclear import of nfat.
4. Calcineurin (complex) up-regulates NFATC2 by dephosphorylation.
  Evidence (PMID 18676376; Homo sapiens): Calcineurin dephosphorylates members of the nuclear factor of activated T cells (NFAT)2 transcription factor family, allowing NFAT to translocate to the nucleus where it cooperates with other transcription factors to induce transcription of target genes.
  Evidence (PMID 21880741; Homo sapiens): Calcineurin directly dephosphorylates nfat resulting in the nuclear import of nfat.
5. Calcineurin (complex) up-regulates NFATC2 by relocalization.
  Evidence (PMID 11062529; Homo sapiens, skeletal muscle): The ca2+ dependent phosphatase calcineurin induces cardiac and skeletal muscle hypertrophy by a process that involves nf-at nuclear translocation, and activation of mef2c.
6. NFATC2 (Nuclear factor of activated T-cells, cytoplasmic 2) up-regulates MYOF by transcriptional regulation (indirect).
  Evidence (PMID 23612709; Homo sapiens): Activated NFATc2 stimulates myoblast fusion through the increased production of IL-4 and myoferlin
7. NFATC2 increases the expression of MYOF by transcriptional regulation (indirect).
  Evidence (PMID 23612709; Homo sapiens, skeletal muscle): Activated NFATc2 stimulates myoblast fusion through the increased production of IL-4 and myoferlin
8. NFATC2 increases the expression of IL4 by transcriptional regulation (indirect).
  Evidence (PMID 11956291; Homo sapiens, T-lymphocyte): IRF4 synergizes with NFATc2 and the IL-4-inducing transcription factor, c-maf, to augment IL-4 promoter activity as well as to elicit significant levels of endogenous IL-4 production
9. NFATC2 up-regulates IL4 by transcriptional regulation (indirect).
  Evidence (PMID 23612709; Homo sapiens): Activated NFATc2 stimulates myoblast fusion through the increased production of IL-4 and myoferlin
10. IL4 (Interleukin-4) up-regulates Myoblast_fusion (phenotype) (indirect).
  Evidence (PMID 12757709; Mus musculus): These data demonstrate that following myotube formation, myotubes recruit myoblast fusion by secretion of IL-4, leading to muscle growth
11. MYOF (Myoferlin) up-regulates Myoblast_fusion (phenotype) (indirect).
  Evidence (PMID 23612709; Homo sapiens): Activated NFATc2 stimulates myoblast fusion through the increased production of IL-4 and myoferlin
  Evidence (PMID 16280346; Mus musculus): These data support a role for myoferlin in the maturation of myotubes and the formation of large myotubes that arise from the fusion of myoblasts to multinucleate myotubes

Genes: IL4, MYOF, NFATC2, PPP3CA, PPP3R1